Pathway figure: Formation and repair of unavoidable, endogenous interstrand cross-links in cellular DNA
Paper: Formation and repair of unavoidable, endogenous interstrand cross-links in cellular DNA. Kurt Housh, et al. DNA Repair (Amst). ;98:103029-103029. PMC8882318, SF1
Automatic matches of the figure's words to Mus musculus gene names (unchecked): ap, Ercc1, Neil3, Rep1

Caption: Simplified views of ICL repair pathways. Panel A: Dual incision, Fanconi- Anemia pathway (DSB = double strand break, HR = homologous recombination, Bypass involves translesion synthesis polymerases). Panel B: NEIL3-dependent unhooking of the dA-AP ICL (Repl. indicates normal error-free replication). Newly synthesized strands are shown in blue (right side).
